A KEGG ortholog group

Reactions catalysed
* Lactose 6'-phosphate + H2O <=> beta-D-Glucose + D-Galactose 6-phosphate (R03256)

Pathways
* Galactose metabolism (map00052)
* Metabolic pathways (map01100)

Functional classification
* Enzymes > 3. Hydrolases > 3.2  Glycosylases > 3.2.1  Glycosidases, i.e. enzymes that hydrolyse O- and S-glycosyl compounds > 3.2.1.85  this ortholog

Name of this ortholog: 6-phospho-beta-galactosidase
KEGG ortholog K01220
Symbol: lacG
EC: 3.2.1.85

Cross-references
* COG: COG2723
* GO: 0033920

References
* Thompson J. Purification and some properties of phospho-beta-galactosidase from the Gram-negative oral bacterium Leptotrichia buccalis ATCC 14201. FEMS Microbiol Lett 214:183-8 (2002) doi:10.1111/j.1574-6968.2002.tb11344.x
